Reaction: acetyl-CoA + Gentamicin XK62-2 = N3'-Acetylgentamicin XK62-2 + CoA
Not balanced or not checked.
Compounds:
- acetyl-CoA (MNXM1104266; chebi:57288), C23H34N7O17P3S, charge -4, SMILES CC(=O)SCCNC(=O)CCNC(=O)[C@H](O)C(C)(C)COP(=O)([O-])OP(=O)([O-])OC[C@H]1O[C@@H](N2C=NC3=C2N=CN=C3N)[C@H](O)[C@@H]1OP(=O)([O-])[O-]
- Gentamicin XK62-2 (MNXM167799; sabiorkM:26590)
- N3'-Acetylgentamicin XK62-2 (MNXM168627; sabiorkM:26589)
- CoA (MNXM727276; chebi:57287), C21H32N7O16P3S, charge -4, SMILES CC(C)(COP(=O)([O-])OP(=O)([O-])OC[C@H]1O[C@@H](N2C=NC3=C2N=CN=C3N)[C@H](O)[C@@H]1OP(=O)([O-])[O-])[C@@H](O)C(=O)NCCC(=O)NCCS

The same reaction in each source database:
- SABIO-RK: Acetyl-CoA + Gentamicin XK62-2 = Coenzyme A + N3'-Acetylgentamicin XK62-2

Names: gentamicin 3-N-acetyltransferase
EC numbers: 2.3.1.60 (gentamicin 3-N-acetyltransferase)
Source identifiers: SABIO-RK 11465
MetaNetX MNXR130521
